an N(4)-{beta-D-Gal-(1->4)-beta-D-GlcNAc-(1->2)-alpha-D-Man-(1->3)-[beta-D-GlcNAc-(1->4)]-[beta-D-Gal-(1->4)-beta-D-GlcNAc-(1->2)-alpha-D-Man-(1->6)]-beta-D-Man-(1->4)-beta-D-GlcNAc-(1->4)-beta-D-GlcNAc}-L-asparaginyl-[protein] + 2 CMP-N-acetyl-beta-neuraminate = an N(4)-{alpha-Neu5Ac-(2->6)-beta-D-Gal-(1->4)-beta-D-GlcNAc-(1->2)-alpha-D-Man-(1->3)-[beta-D-GlcNAc-(1->4)]-[alpha-Neu5Ac-(2->6)-beta-D-Gal-(1->4)-beta-D-GlcNAc-(1->2)-alpha-D-Man-(1->6)]-beta-D-Man-(1->4)-beta-D-GlcNAc-(1->4)-beta-D-GlcNAc}-L-asparaginyl-[protein] + 2 CMP + 2 H(+)
Rhea reaction RHEA:85091

Left side:
- an N(4)-{beta-D-Gal-(1->4)-beta-D-GlcNAc-(1->2)-alpha-D-Man-(1->3)-[beta-D-GlcNAc-(1->4)]-[beta-D-Gal-(1->4)-beta-D-GlcNAc-(1->2)-alpha-D-Man-(1->6)]-beta-D-Man-(1->4)-beta-D-GlcNAc-(1->4)-beta-D-GlcNAc}-L-asparaginyl-[protein]: GENERIC:20501; reactive part an N(4)-{beta-D-Gal-(1->4)-beta-D-GlcNAc-(1->2)-alpha-D-Man-(1->3)-[beta-D-GlcNAc-(1->4)]-[beta-D-Gal-(1->4)-beta-D-GlcNAc-(1->2)-alpha-D-Man-(1->6)]-beta-D-Man-(1->4)-beta-D-GlcNAc-(1->4)-beta-D-GlcNAc}-L-Asn residue (CHEBI:234185)
- 2 x CMP-N-acetyl-beta-neuraminate [CMP-N-acetyl-β-neuraminate(2−)]: CHEBI:57812; formula C20H29N4O16P, charge -2; SMILES CC(=O)N[C@H]1[C@H]([C@H](O)[C@H](O)CO)O[C@](OP(=O)([O-])OC[C@H]2O[C@@H](n3ccc(N)nc3=O)[C@H](O)[C@@H]2O)(C(=O)[O-])C[C@@H]1O
Right side:
- an N(4)-{alpha-Neu5Ac-(2->6)-beta-D-Gal-(1->4)-beta-D-GlcNAc-(1->2)-alpha-D-Man-(1->3)-[beta-D-GlcNAc-(1->4)]-[alpha-Neu5Ac-(2->6)-beta-D-Gal-(1->4)-beta-D-GlcNAc-(1->2)-alpha-D-Man-(1->6)]-beta-D-Man-(1->4)-beta-D-GlcNAc-(1->4)-beta-D-GlcNAc}-L-asparaginyl-[protein]: GENERIC:20506; reactive part an N(4)-{alpha-Neu5Ac-(2->6)-beta-D-Gal-(1->4)-beta-D-GlcNAc-(1->2)-alpha-D-Man-(1->3)-[beta-D-GlcNAc-(1->4)]-[alpha-Neu5Ac-(2->6)-beta-D-Gal-(1->4)-beta-D-GlcNAc-(1->2)-alpha-D-Man-(1->6)]-beta-D-Man-(1->4)-beta-D-GlcNAc-(1->4)-beta-D-GlcNAc}-L-Asn residue (CHEBI:234186)
- 2 x CMP [cytidine 5'-monophosphate(2−)]: CHEBI:60377; formula C9H12N3O8P, charge -2; SMILES Nc1ccn([C@@H]2O[C@H](COP(=O)([O-])[O-])[C@@H](O)[C@H]2O)c(=O)n1
- 2 x H(+) [hydron]: CHEBI:15378; formula H, charge 1; SMILES [H+]
Reaction SMILES (left to right): *N[C@@H](CC(=O)N[C@@H]1O[C@H](CO)[C@@H](O[C@@H]2O[C@H](CO)[C@@H](O[C@@H]3O[C@H](CO[C@H]4O[C@H](CO)[C@@H](O)[C@H](O)[C@@H]4O[C@@H]4O[C@H](CO)[C@@H](O[C@@H]5O[C@H](CO)[C@H](O)[C@H](O)[C@H]5O)[C@H](O)[C@H]4NC(C)=O)[C@@H](O[C@@H]4O[C@H](CO)[C@@H](O)[C@H](O)[C@H]4NC(C)=O)[C@H](O[C@H]4O[C@H](CO)[C@@H](O)[C@H](O)[C@@H]4O[C@@H]4O[C@H](CO)[C@@H](O[C@@H]5O[C@H](CO)[C@H](O)[C@H](O)[C@H]5O)[C@H](O)[C@H]4NC(C)=O)[C@@H]3O)[C@H](O)[C@H]2NC(C)=O)[C@H](O)[C@H]1NC(C)=O)C(*)=O.[H][C@@]1([C@H](O)[C@H](O)CO)O[C@](OP(=O)([O-])OC[C@H]2O[C@@H](N3C=CC(N)=NC3=O)[C@H](O)[C@@H]2O)(C(=O)[O-])C[C@H](O)[C@H]1NC(C)=O.[H][C@@]1([C@H](O)[C@H](O)CO)O[C@](OP(=O)([O-])OC[C@H]2O[C@@H](N3C=CC(N)=NC3=O)[C@H](O)[C@@H]2O)(C(=O)[O-])C[C@H](O)[C@H]1NC(C)=O>>*N[C@@H](CC(=O)N[C@@H]1O[C@H](CO)[C@@H](O[C@@H]2O[C@H](CO)[C@@H](O[C@@H]3O[C@H](CO[C@H]4O[C@H](CO)[C@@H](O)[C@H](O)[C@@H]4O[C@@H]4O[C@H](CO)[C@@H](O[C@@H]5O[C@H](CO[C@]6(C(=O)[O-])C[C@H](O)[C@@H](NC(C)=O)[C@]([H])([C@H](O)[C@H](O)CO)O6)[C@H](O)[C@H](O)[C@H]5O)[C@H](O)[C@H]4NC(C)=O)[C@@H](O[C@@H]4O[C@H](CO)[C@@H](O)[C@H](O)[C@H]4NC(C)=O)[C@H](O[C@H]4O[C@H](CO)[C@@H](O)[C@H](O)[C@@H]4O[C@@H]4O[C@H](CO)[C@@H](O[C@@H]5O[C@H](CO[C@]6(C(=O)[O-])C[C@H](O)[C@@H](NC(C)=O)[C@]([H])([C@H](O)[C@H](O)CO)O6)[C@H](O)[C@H](O)[C@H]5O)[C@H](O)[C@H]4NC(C)=O)[C@@H]3O)[C@H](O)[C@H]2NC(C)=O)[C@H](O)[C@H]1NC(C)=O)C(*)=O.NC1=NC(=O)N([C@@H]2O[C@H](COP(=O)([O-])[O-])[C@@H](O)[C@H]2O)C=C1.NC1=NC(=O)N([C@@H]2O[C@H](COP(=O)([O-])[O-])[C@@H](O)[C@H]2O)C=C1.[H+].[H+]
Status: approved, chemically balanced.

Enzymes curated in Swiss-Prot (1 proteins, 1 organisms):
- Photobacterium damselae: bst, Beta-galactoside alpha2,6-sialyltransferase (O66375; experimental; PMID:35872821)

Literature: PMID:35872821
